PRDX1 (peroxiredoxin 1)
Signalling relations curated in SPIKE. Organism: Homo sapiens.

Member of: Peroxiredoxins (family)
Upstream: NFE2L2 activates (+) PRDX1 by transcription regulation [Li 2004, PMID 15289456]
Interacts with: IRF3 (IP) [PMID 16189514]; ADRM1 (IP) [PMID 16990800]; GDPD5 (IP) [PMID 19766572]; TXN [PMID 17557078]; GRB2 (Y2H) [PMID 17145710]; GAPDH (IP) [PMID 16169070, 16713569]; YWHAZ [PMID 15161933]; RIPK3 (Y2H) [PMID 14743216, 17145710]; PRDX4 (IP) [PMID 16189514]; AR (IP) [PMID 17909037]; MPRIP [PMID 14743216]